Possible Homo sapiens genes, matched automatically to the figure's text: TIMP3, TIMP2, MMP10, PLAT, MMP1, PLG, PLAU, IGF1, IGF2, SERPINE2, MMP16, CD44, EGFR, EGF, PLAUR

Caption: Alterations in extraceullular matrix and secreted proteins associated with metastatic cancer. Relative change and direction of change in transcript abundance of differentially expressed are marked with color flags. Red color designates higher and blue color designates lower transcript abundance compared to average between primary tumor (1) and metastatic samples (2). The legend for GeneGo pathway maps is given in Supplemental Figure 6 (Additional File ).
Paper: Systems biology approach to identification of biomarkers for metastatic progression in cancer. Andrey A Ptitsyn, et al. BMC Bioinformatics. 2008;9(Suppl 9):S8-S8. PMC2537559, F4
Pathway figure: Alterations in extraceullular matrix and secreted proteins associated with metastatic cancer
